Type: synthetic organic

Targets:
- TRPC3 [TRPC3] (channel blocker, non-selective; human)
- TRPC6 [TRPC6] (channel blocker, non-selective; human)
- TRPM2 [TRPM2] (channel blocker, antagonist, non-selective; pIC50 5.8; human; PMID 16604090)
- TRPM8 [TRPM8] (channel blocker, non-selective; human)

Ligand: ACAA